3,3-dimethylbutan-2-one + hydrogen cyanide = (2S)-2-hydroxy-2-methyl-3,3-dimethylbutanenitrile
Rhea reaction RHEA:77491

Left side:
- 3,3-dimethylbutan-2-one: CHEBI:197349; formula C6H12O, charge 0; SMILES CC(=O)C(C)(C)C
- hydrogen cyanide: CHEBI:18407; formula CHN, charge 0; SMILES C#N
Right side:
- (2S)-2-hydroxy-2-methyl-3,3-dimethylbutanenitrile: CHEBI:197350; formula C7H13NO, charge 0; SMILES CC(C)(C)[C@](C)(O)C#N
Reaction SMILES (left to right): CC(=O)C(C)(C)C.C#N>>CC(C)(C)[C@](C)(O)C#N
Status: approved, chemically balanced.
Gene Ontology function: GO:0052891 aliphatic (S)-hydroxynitrile lyase activity
Comment: Published in: Förster S., Roos J., Effenberger F., Wajant H. and Sprauer A. The first recombinant hydroxynitrile lyase and its application in the synthesis of (S)-cyanohydrins. Angew. Chem. Int. Ed. Engl. 35:437-439 (1996) DOI=10.1002/anie.199604371
Specific form of: a disubstituted aliphatic (S)-hydroxynitrile = a ketone + hydrogen cyanide (RHEA:56592)

Enzymes curated in Swiss-Prot (1 proteins, 1 organisms):
- Manihot esculenta (Cassava) (Jatropha manihot): HNL, (S)-hydroxynitrile lyase (P52705; experimental)
